Reaction: acetyl-CoA (MNXM1104266) + Fatty acid anion (MNXM739616) = acetate (MNXM26) + Acyl-CoA (MNXM729259)
Not balanced or not checked.

The same reaction in each source database:
- KEGG: Acyl-CoA + Acetate <=> Fatty acid anion + Acetyl-CoA

Names: acyl-CoA:acetate CoA-transferase; acetate CoA-transferase
EC numbers: 2.8.3.8 (acetate CoA-transferase)
Source identifiers: KEGG R00393
MetaNetX MNXR146920
